Organism: Mus musculus

Receptors in cell-cell communication lists:
1. Gnrhr (Gonadotropin-releasing hormone receptor): listed by OmniPath ligrecextra

Ligand: Nsmf
Protein name: NMDA receptor synaptonuclear signaling and neuronal migration factor